Sco-GEM: Cell wall biosynthesis
Organism: Streptomyces coelicolor A3(2)
7 reactions and 9 genes.
The model file names no subsystems; reactions are grouped by the subsystem or pathway that their identifiers have in BiGG, VMH, KEGG or MetaCyc, so a group may be only a fragment of its pathway.

1. murein D,D-carboxypeptidase (murein5px4p), EC 3.4.16.4
   H2O + two disacharide linked murein units, pentapeptide crosslinked tetrapeptide (A2pm->D-ala) (middle of chain) => D-Alanine + two disacharide linked murein units, tetrapeptide corsslinked tetrapeptide (A2pm->D-ala) (middle of chain)  (cytoplasm)
   Genes: SCO2090 or SCO2608 or SCE9.15c or SCO3811 or SCD6.17c or SC5G8.15c or SC9B2.18c or SC4G1.16c or SCBAC25F8.13c

2. murein D,D-endopeptidase (murein4px4p)
   H2O + two disacharide linked murein units, tetrapeptide corsslinked tetrapeptide (A2pm->D-ala) (middle of chain) => two linked disacharide tetrapeptide murein units (uncrosslinked, middle of chain)  (cytoplasm)
   Genes: SC9B2.18c or SCD6.17c

3. murein D,D-endopeptidase (murein3px4p)
   H2O + two disacharide linked murein units, tripeptide crosslinked tetrapeptide (A2pm->D-ala) (middle of chain) => two linked disacharide tetrapeptide and tripeptide murein units (uncrosslinked, middle of chain)  (cytoplasm)
   Genes: SC9B2.18c or SCD6.17c

4. murein D,D-endopeptidase (murein5px4p)
   H2O + two disacharide linked murein units, pentapeptide crosslinked tetrapeptide (A2pm->D-ala) (middle of chain) => two linked disacharide pentapeptide and tetrapeptide murein units (uncrosslinked, middle of chain)  (cytoplasm)
   Genes: SC9B2.18c or SCD6.17c

5. murein D,D-carboxypeptidase (murein5p4p), EC 3.4.16.4
   H2O + two linked disacharide pentapeptide and tetrapeptide murein units (uncrosslinked, middle of chain) => D-Alanine + two linked disacharide tetrapeptide murein units (uncrosslinked, middle of chain)  (cytoplasm)
   Genes: SCO2090 or SCO2608 or SCE9.15c or SCO3811 or SCD6.17c or SC5G8.15c or SC9B2.18c or SC4G1.16c or SCBAC25F8.13c

6. murein D,D-endopeptidase (murein4px4px4p)
   H2O + three disacharide linked murein units (tetrapeptide crosslinked tetrapeptide (A2pm->D-ala) & tetrapeptide corsslinked tetrapeptide (A2pm->D-ala)) (middle of chain) => three disacharide linked murein units (tetrapeptide crosslinked tetrapeptide (A2pm->D-ala), one uncrosslinked tetrapaptide) (middle of chain)  (cytoplasm)
   Genes: SC9B2.18c or SCD6.17c

7. Tag O reaction for initiation of teichoic acid
   2 H2O + UDP-N-acetyl-D-glucosamine => N-Acetyl-D-glucosamine + 2 H+ + Phosphate + UMP  (cytoplasm)
   MetaNetX MNXR104709

Genes: SCO2090, SCO2608, SCE9.15c, SCO3811, SCD6.17c, SC5G8.15c, SC9B2.18c, SC4G1.16c, SCBAC25F8.13c